Schematic biosynthetic pathway for sulphate assimilation and synthesis of carrageenan
Expression of Genes Related to Carrageenan Synthesis during Carposporogenesis of the Red Seaweed Grateloupia imbricata. Pilar Garcia-Jimenez, et al. Mar Drugs. 2020 Sep;18(9):432. PMC7551501, F1

Schematic biosynthetic pathway for sulphate assimilation and synthesis of carrageenan. PAPS, 3′phosphoadenosine-5′phosphosulfate.

Candidate Homo sapiens genes, from OCR of the figure and alias matching: SAT1, SH2B2, STS
